ubiquinol-6 biosynthesis (late decarboxylation)

Organisms with evidence: Saccharomyces cerevisiae
Source: MetaCyc

Steps:
1. all-trans-hexaprenyl diphosphate + 4-hydroxybenzoate => 3-hexaprenyl-4-hydroxybenzoate + diphosphate (EC 2.5.1.39; RXN-9003)
   enzyme: para-hydroxybenzoate:hexaprenyl-diphosphate hexaprenyltransferase [Saccharomyces cerevisiae], encoded by COQ2 (YNR041C); located in mitochondrial inner membrane
2. 3-hexaprenyl-4-hydroxybenzoate + oxygen + 2 reduced ferredoxin [iron-sulfur] cluster + 2 H+ => 3-all trans-hexaprenyl-4,5-dihydroxybenzoate + H2O + 2 oxidized ferredoxin [iron-sulfur] cluster (EC 1.14.15.M7; RXN3O-58)
   enzyme: 3-hexaprenyl-4-hydroxybenzoate monooxygenase [Saccharomyces cerevisiae], encoded by COQ6 (YGR255C); located in mitochondrial lumen
3. S-adenosyl-L-methionine + 3-all trans-hexaprenyl-4,5-dihydroxybenzoate => 3-all trans-hexaprenyl-4-hydroxy-5-methoxybenzoate + S-adenosyl-L-homocysteine + H+ (EC 2.1.1.114; RXN-20172)
   enzyme: 3-hexaprenyl-4,5-dihydroxybenzoate O-methyltransferase [Saccharomyces cerevisiae], encoded by COQ3 (YOL096C); located in mitochondrial inner membrane
   enzyme: 3-all trans-hexaprenyl-4,5-dihydroxybenzoate O-methyltransferase [Saccharomyces cerevisiae], encoded by COQ3 (YOL096C); located in mitochondrial inner membrane
4. H+ + 3-all trans-hexaprenyl-4-hydroxy-5-methoxybenzoate => 2-all trans-hexaprenyl-6-methoxyphenol + CO2 (EC 4.1.1.-; RXN3O-73)
   no enzyme is linked to this step in the database
5. 2-all trans-hexaprenyl-6-methoxyphenol + oxygen + NADPH + H+ => 2-all trans-hexaprenyl-6-methoxyhydroquinone + H2O + NADP+ (EC 1.14.13.-; RXN3O-12)
   no enzyme is linked to this step in the database
6. S-adenosyl-L-methionine + 2-all trans-hexaprenyl-6-methoxyhydroquinone => H+ + 2-all-trans-hexaprenyl-6-methoxy-3-methyl-1,4-benzoquinol + S-adenosyl-L-homocysteine (EC 2.1.1.201; RXN3O-54)
   enzyme: 2-hexaprenyl-6-methoxy-1,4-benzoquinol C-methyltransferase [Saccharomyces cerevisiae], encoded by COQ5 (YML110C)
7. 2-all-trans-hexaprenyl-6-methoxy-3-methyl-1,4-benzoquinol + oxygen + a reduced unknown electron carrier => 3-demethylubiquinol-6 + H2O + an oxidized unknown electron carrier (EC 1.14.99.60; RXN3O-75)
   enzyme: 5-demethoxyubiquinol hydroxylase [Saccharomyces cerevisiae], encoded by COQ7 (YOR125C)
8. S-adenosyl-L-methionine + 3-demethylubiquinol-6 => H+ + ubiquinol-6 + S-adenosyl-L-homocysteine (EC 2.1.1.64; RXN3O-102)
   enzyme: 2-hexaprenyl-3-methyl-5-hydroxy-6-methoxy-1,4-benzoquinol O-methyltransferase [Saccharomyces cerevisiae], encoded by COQ3 (YOL096C); located in mitochondrial inner membrane

Genes (5): COQ2, COQ6, COQ3, COQ5, COQ7

Identifier: PWY3O-19
Synonyms: Q-6 biosynthesis; ubiquinone-6 biosynthesis (eukaryotic); ubiquinol-6 biosynthesis from 4-hydroxybenzoate (eukaryotic)
Pathway class: Ubiquinol Biosynthesis
Part of: superpathway of ubiquinol-6 biosynthesis (late decarboxylation)
Linked pathways: all-trans-hexaprenyl diphosphate -> hexaprenyl diphosphate biosynthesis; 4-hydroxybenzoate -> 4-hydroxybenzoate biosynthesis I (eukaryotes)
Expected taxonomic range: Fungi
